Organism: Streptococcus pyogenes serotype M18 (strain MGAS8232)

Sub-pathway: deamido-NAD(+) from nicotinate D-ribonucleotide
Step 1 of 1: Probable nicotinate-nucleotide adenylyltransferase, gene nadD (spyM18_0304), UniProt Q8P2L2, EC 2.7.7.18
  nicotinate beta-D-ribonucleotide + ATP + H(+) = deamido-NAD(+) + diphosphate [RHEA:22860]
  Evidence for the pathway: by sequence model

Sub-pathway: NAD(+) from deamido-NAD(+) (ammonia route)
Step 1 of 1: NH(3)-dependent NAD(+) synthetase, gene nadE (spyM18_1663), UniProt Q8NZY8, EC 6.3.1.5
  deamido-NAD(+) + NH4(+) + ATP = AMP + diphosphate + NAD(+) + H(+) [RHEA:21188]
  Evidence for the pathway: by sequence model

Pathway: NAD(+) biosynthesis (cofactor biosynthesis) in Streptococcus pyogenes serotype M18 (strain MGAS8232).
